IQCH: innate immunity interactions
Curated in InnateDB. Organism: Homo sapiens.

- APP interacts with IQCH (physical association). protein array, PMID 21832049